Reaction: AH2 (MNXM1102421) + juglone (MNXM3626) + O2 (MNXM735438) = 3,5-Dihydroxy-1,4-naphthoquinone (MNXM1369290) + A (MNXM35) + H2O (WATER)
Not balanced or not checked.
Compounds:
- AH2 (MNXM1102421; seedM:cpd11610)
- juglone (MNXM3626; chebi:15794), C10H6O3, charge 0, SMILES O=C1C=CC(=O)C2=C(O)C=CC=C12
- O2 (MNXM735438; chebi:15379), O2, charge 0, SMILES O=O
- 3,5-Dihydroxy-1,4-naphthoquinone (MNXM1369290; seedM:cpd02540), C10H5O4, charge -1, SMILES O=C1[CH-]C(=O)C2=CC=CC(O)=C2C1=O
- A (MNXM35; chebi:13193), H4*, charge 0, SMILES [H][*]([H])([H])[H]
- H2O (WATER; mnx:WATER), H2O, charge 0, SMILES [H]O[H]

The same reaction in each source database:
- ModelSEED: O2 + Juglone + AH2 = H2O + 3,5-Dihydroxy-1,4-naphthoquinone + A

Names: 5-Hydroxy-1,4-naphthoquinone, hydrogen-donor:oxygen oxidoreductase (3-hydroxylating); (3-hydroxylating); 5-Hydroxy-1,4-naphthoquinone, hydrogen-donor:oxygen oxidoreductase; R04327
EC numbers: 1.14.99.27 (Transferred entry: 1.17.3.4)
Source identifiers: ModelSEED rxn06654
MetaNetX MNXR135316
